Caption: Indole compounds and putative enzymes involved in the synthesis of IAA in D. dichotoma using hypothesized biosynthetic pathways of higher plants (; ; ). d/D and e/E stand for putative homologous sequences in D. dichotoma and E. siliculosus, respectively. Capital letters stand for RBH, small letters for non-RBH. In brackets, relevant reaction codes of EctoGEM are mentioned (). Enzymes in gray-italic font were only checked in EctoGEM and not included in the RBH analysis because they are currently judged as lacking evidence (; ). Bold black line denotes pathway presently thought to be dominant in Arabidopsis. Dotted black lines denote hypothesized conversions, with unidentified enzymes. Gray lines denote the pathways which are judged as unlikely according to .
Paper: Auxin Function in the Brown Alga Dictyota dichotoma. Kenny A. Bogaert, et al. Plant Physiol. 2019 Jan;179(1):280-299. PMC6324224, F2
Pathway figure: Indole compounds and putative enzymes involved in the synthesis of IAA in D
